C1qtnf12 (MGI:MGI:1914639)
GO-CAM causal activity model. Organism: Mus musculus.

Annotated activities:
- C1qtnf12 acts causally upstream of or within positive regulation of D-glucose import across plasma membrane [PMID 22275362]
- C1qtnf12 acts causally upstream of or within negative regulation of inflammatory response [PMID 21849507]
- C1qtnf12 acts causally upstream of or within positive regulation of phosphatidylinositol 3-kinase/protein kinase B signal transduction [PMID 22275362]
- C1qtnf12 acts causally upstream of or within positive regulation of insulin secretion involved in cellular response to glucose stimulus [PMID 22275362]
- C1qtnf12 acts causally upstream of or within regulation of glucose metabolic process [PMID 21849507]
- C1qtnf12 acts causally upstream of or within positive regulation of insulin receptor signaling pathway [PMID 22275362]
- C1qtnf12 acts causally upstream of or within negative regulation of gluconeogenesis [PMID 22275362]
Other statements:
- C1qtnf12 (located in extracellular region (part of serum)) [PMID 22275362]
- C1qtnf12 (located in extracellular region) [PMID 21849507]